Gluconeogenesis in Wolinella succinogenes (strain ATCC 29543 / DSM 1740 / CCUG 13145 / JCM 31913 / LMG 7466 / NCTC 11488 / FDC 602W) (Vibrio succinogenes)

Class: Carbohydrate biosynthesis

Member: Fructose-1,6-bisphosphatase class 1, gene fbp (WS0218), UniProt Q7MAI9, EC 3.1.3.11
  beta-D-fructose 1,6-bisphosphate + H2O = beta-D-fructose 6-phosphate + phosphate [RHEA:11064]
  Cofactors: Mg(2+)
  Location: Cytoplasm
  Evidence for the pathway: by sequence model
Member: Triosephosphate isomerase, gene tpiA (WS0424), UniProt Q7MA77, EC 5.3.1.1
  D-glyceraldehyde 3-phosphate = dihydroxyacetone phosphate [RHEA:18585]
  Location: Cytoplasm
  Function: Involved in the gluconeogenesis. Catalyzes stereospecifically the conversion of dihydroxyacetone phosphate (DHAP) to D-glyceraldehyde-3-phosphate (G3P).
  Evidence for the pathway: by sequence model
